Network: Rab7-regulated microtubule minus-end directed transport
KEGG network element N01295, Homo sapiens
Type: Reference

Definition:
RAB7 == RILP == OSBPL1A == (DYNC+DYNL+DCTN+ACTR1+ACTR10) == (TUBA+TUBB)

Steps:
(1) RAB7 (RAB7A, RAB7B) forms a complex with RILP.
(2) RILP forms a complex with OSBPL1A.
(3) OSBPL1A forms a complex with (DYNC+DYNL+DCTN+ACTR1+ACTR10) ((DYNC1H1+DYNC2H1+DYNC1I1+DYNC1I2+DYNC1LI1+DYNC1LI2+DYNC2LI1+DYNLL1+DYNLL2+DYNLRB1+DYNLRB2+DYNLT1+DYNLT3)+(DCTN1+DCTN2+DCTN3+DCTN4+DCTN5+DCTN6+ACTR1A+ACTR1B+ACTR10)).
(4) (DYNC+DYNL+DCTN+ACTR1+ACTR10) forms a complex with (TUBA+TUBB) ((TUBA1A, TUBA1B, TUBA1C, TUBA3C, TUBA3D, TUBA3E, TUBA4A, TUBA8)+(TUBB, TUBB1, TUBB2A, TUBB2B, TUBB3, TUBB4A, TUBB4B, TUBB6, TUBB8)).

Genes:
RAB7A; RAB7A, member RAS oncogene family (GeneID 7879)
RAB7B; RAB7B, member RAS oncogene family (GeneID 338382)
RILP; Rab interacting lysosomal protein (GeneID 83547)
OSBPL1A; oxysterol binding protein like 1A (GeneID 114876)
DYNC1H1; dynein cytoplasmic 1 heavy chain 1 (GeneID 1778)
DYNC2H1; dynein cytoplasmic 2 heavy chain 1 (GeneID 79659)
DYNC1I1; dynein cytoplasmic 1 intermediate chain 1 (GeneID 1780)
DYNC1I2; dynein cytoplasmic 1 intermediate chain 2 (GeneID 1781)
DYNC1LI1; dynein cytoplasmic 1 light intermediate chain 1 (GeneID 51143)
DYNC1LI2; dynein cytoplasmic 1 light intermediate chain 2 (GeneID 1783)
DYNC2LI1; dynein cytoplasmic 2 light intermediate chain 1 (GeneID 51626)
DYNLL1; dynein light chain LC8-type 1 (GeneID 8655)
DYNLL2; dynein light chain LC8-type 2 (GeneID 140735)
DYNLRB1; dynein light chain roadblock-type 1 (GeneID 83658)
DYNLRB2; dynein light chain roadblock-type 2 (GeneID 83657)
DYNLT1; dynein light chain Tctex-type 1 (GeneID 6993)
DYNLT3; dynein light chain Tctex-type 3 (GeneID 6990)
DCTN1; dynactin subunit 1 (GeneID 1639)
DCTN2; dynactin subunit 2 (GeneID 10540)
DCTN3; dynactin subunit 3 (GeneID 11258)
DCTN4; dynactin subunit 4 (GeneID 51164)
DCTN5; dynactin subunit 5 (GeneID 84516)
DCTN6; dynactin subunit 6 (GeneID 10671)
ACTR1A; actin related protein 1A (GeneID 10121)
ACTR1B; actin related protein 1B (GeneID 10120)
ACTR10; actin related protein 10 (GeneID 55860)
TUBA1A; tubulin alpha 1a (GeneID 7846)
TUBA1B; tubulin alpha 1b (GeneID 10376)
TUBA1C; tubulin alpha 1c (GeneID 84790)
TUBA3C; tubulin alpha 3c (GeneID 7278)
TUBA3D; tubulin alpha 3d (GeneID 113457)
TUBA3E; tubulin alpha 3e (GeneID 112714)
TUBA4A; tubulin alpha 4a (GeneID 7277)
TUBA8; tubulin alpha 8 (GeneID 51807)
TUBB; tubulin beta class I (GeneID 203068)
TUBB1; tubulin beta 1 class VI (GeneID 81027)
TUBB2A; tubulin beta 2A class IIa (GeneID 7280)
TUBB2B; tubulin beta 2B class IIb (GeneID 347733)
TUBB3; tubulin beta 3 class III (GeneID 10381)
TUBB4A; tubulin beta 4A class IVa (GeneID 10382)
TUBB4B; tubulin beta 4B class IVb (GeneID 10383)
TUBB6; tubulin beta 6 class V (GeneID 84617)
TUBB8; tubulin beta 8 class VIII (GeneID 347688)

Network maps:
Salmonella (nt06181)

Pathways:
Phagosome (hsa04145)

References:
Pu J et al. Mechanisms and functions of lysosome positioning. J Cell Sci 129:4329-4339 (2016) doi:10.1242/jcs.196287
Wang T et al. Rab7: role of its protein interaction cascades in endo-lysosomal traffic. Cell Signal 23:516-21 (2011) doi:10.1016/j.cellsig.2010.09.012
